Reaction: 1,5-anhydro-D-fructose (MNXM1060) + H(+) (MNXM1) + 2,4-dinitrophenol (MNXM34532) = 2,4-Dinitrophenyl-alpha-D-glucopyranoside (MNXM164085)
Mass and charge balanced.

The same reaction in each source database:
- SABIO-RK: 2,4-Dinitrophenyl-alpha-D-glucopyranoside = 1,5-Anhydro-D-fructose + 2,4-Dinitrophenol

Names: exo-(1->4)-alpha-D-glucan lyase
EC numbers: 4.2.2.13 (exo-(1->4)-alpha-D-glucan lyase)
Source identifiers: SABIO-RK 7889
MetaNetX MNXR133529
